Pathway figure: Effective Method for Accurate and Sensitive Quantitation of Rapid Changes of Newly Synthesized Proteins
Paper: Effective Method for Accurate and Sensitive Quantitation of Rapid Changes of Newly Synthesized Proteins. Ming Tong, et al. Anal Chem. ;92(14):10048-10057. PMC7425198, F6
Candidate Homo sapiens genes, from OCR of the figure and alias matching: CCL20, CCL5, IL1B, TNF, ICAM1, PTGS2, AKAP8, EGR2, RLF, TUSC3, STT3B, B4GALT1, ALG1, PRKCSH, HMGA1, YBX1, GLYR1, RELA, ZNF384, CHCHD3, RPLP0, RPL13A, RPL15, RPS25, RPL6, RPL34, DNAJA2, SEC24B, DNAJA1, DNAJB11, SEL1L, PLRG1, SRSF10, HNRNPC, DDX5, RBMX, SEC63, RRBP1, HNRNPU, SF3B2, SRSF7, RBM22, SRRM1, NUP153, NUP98, NUP107, RAN, NUP160

Caption: Proteins related to the classical secretory pathway with altered relative synthesis rates were clustered and displayed based on biological process or cellular compartment. Proteins in Group I (“immediate increase”), Group II (“intermediate increase”), and Group III (“delayed increase”) are colored in green, red, and yellow, respectively.
